MNXR165006: reaction in the MetaNetX namespace

Reaction: acetyl-CoA (MNXM1104266) + 2-deoxy-3-dehydro-D-ribonate (MNXM819464) = acetoacetate (MNXM729595) + D-glyceroyl-CoA (MNXM819465)
Mass and charge balanced.
Compounds:
- acetyl-CoA (MNXM1104266; chebi:57288), C23H34N7O17P3S, charge -4, SMILES CC(=O)SCCNC(=O)CCNC(=O)[C@H](O)C(C)(C)COP(=O)([O-])OP(=O)([O-])OC[C@H]1O[C@@H](N2C=NC3=C2N=CN=C3N)[C@H](O)[C@@H]1OP(=O)([O-])[O-]
- 2-deoxy-3-dehydro-D-ribonate (MNXM819464; metacycM:CPD-22290), C5H7O5, charge -1, SMILES O=C([O-])CC(=O)[C@H](O)CO
- acetoacetate (MNXM729595; chebi:13705), C4H5O3, charge -1, SMILES CC(=O)CC(=O)[O-]
- D-glyceroyl-CoA (MNXM819465; metacycM:CPD-22292), C24H36N7O19P3S, charge -4, SMILES CC(C)(COP(=O)([O-])OP(=O)([O-])OC[C@H]1O[C@@H](N2C=NC3=C2N=CN=C3N)[C@H](O)[C@@H]1OP(=O)([O-])[O-])[C@@H](O)C(=O)NCCC(=O)NCCSC(=O)[C@H](O)CO
EC numbers: 2.3.1

The same reaction in each source database:
- MetaCyc RXN-20664: acetyl-CoA + 2-deoxy-3-dehydro-D-ribonate => acetoacetate + D-glyceroyl-CoA
